Targeted metabolome analysis reveals accumulation of metabolites in testa of four peanut germplasms
Targeted metabolome analysis reveals accumulation of metabolites in testa of four peanut germplasms. Kun Zhang, et al. Front Plant Sci. 2022;13:992124. PMC9523574, F7

Schematic diagram of the metabolic pathway and relative content of metabolites. (A) ZH12 and WH10; (B) WH10 and KNB. The absolute content is shown in the small histogram next to the compound using the average of all values. The metabolic pathway was modified based on the KEGG database (http://www.genome.jp/kegg/).

Automatic matches of the figure's words to Homo sapiens gene names (unchecked): B3GNT2, NEUROD1, TUBB4B, GPR162, EEF1B2P2, BHLHE22
